RHEA:50356: 4-hydroxy-6-methylpretetramide 12a-monooxygenase

Enzyme classification: EC 1.14.13.233, 4-hydroxy-6-methylpretetramide 12a-monooxygenase
Equation: 4-hydroxy-6-methylpretetramide + NADPH + O2 = 4-dedimethylamino-4-oxo-anhydrotetracycline + NADP(+) + H2O
Left side:
- 4-hydroxy-6-methylpretetramide: CHEBI:28464; formula C20H15NO7, charge 0; SMILES Cc1c2cccc(O)c2c(O)c2c(O)c3c(O)c(C(N)=O)c(O)c(O)c3cc12
- NADPH [NADPH(4−)]: CHEBI:57783; formula C21H26N7O17P3, charge -4; SMILES NC(=O)C1=CN([C@@H]2O[C@H](COP(=O)([O-])OP(=O)([O-])OC[C@H]3O[C@@H](n4cnc5c(N)ncnc54)[C@H](OP(=O)([O-])[O-])[C@@H]3O)[C@@H](O)[C@H]2O)C=CC1
- O2 [dioxygen]: CHEBI:15379; formula O2, charge 0; SMILES O=O
Right side:
- 4-dedimethylamino-4-oxo-anhydrotetracycline [4-de(dimethylamino)-4-oxoanhydrotetracycline(1−)]: CHEBI:132737; formula C20H14NO8, charge -1; SMILES Cc1c2c(c(O)c3c(O)cccc13)C(=O)[C@]1(O)C(=O)C(C(N)=O)=C([O-])C(=O)[C@@H]1C2
- NADP(+) [NADP(3−)]: CHEBI:58349; formula C21H25N7O17P3, charge -3; SMILES NC(=O)c1ccc[n+]([C@@H]2O[C@H](COP(=O)([O-])OP(=O)([O-])OC[C@H]3O[C@@H](n4cnc5c(N)ncnc54)[C@H](OP(=O)([O-])[O-])[C@@H]3O)[C@@H](O)[C@H]2O)c1
- H2O [water]: CHEBI:15377; formula H2O, charge 0; SMILES O
Reaction SMILES (left to right): CC1=C2\C=CC=C(O)\C2=C(O)\C2=C(/O)C3=C(O)C(C(N)=O)=C(O)C(O)=C3\C=C\12.NC(=O)C1=CN([C@@H]2O[C@H](COP(=O)([O-])OP(=O)([O-])OC[C@H]3O[C@@H](N4C=NC5=C4N=CN=C5N)[C@H](OP(=O)([O-])[O-])[C@@H]3O)[C@@H](O)[C@H]2O)C=CC1.O=O>>[H][C@@]12CC3=C(C(=O)[C@]1(O)C(=O)C(C(N)=O)=C([O-])C2=O)/C(O)=C1\C(O)=CC=C\C1=C\3C.NC(=O)C1=CC=C[N+]([C@@H]2O[C@H](COP(=O)([O-])OP(=O)([O-])OC[C@H]3O[C@@H](N4C=NC5=C4N=CN=C5N)[C@H](OP(=O)([O-])[O-])[C@@H]3O)[C@@H](O)[C@H]2O)=C1.[H]O[H]
Status: approved, chemically balanced.
Cross-references: MetaCyc RXN-17982; KEGG R05462

Enzymes curated in Swiss-Prot (1 proteins, 1 organisms):
- Streptomyces rimosus: oxyL, 6-methylpretetramide 4-monooxygenase (Q3S8Q4; experimental; PMID:18422316)

Literature: PMID:18422316
